TRNA modification in Paraburkholderia phytofirmans (strain DSM 17436 / LMG 22146 / PsJN) (Burkholderia phytofirmans)

Class: tRNA modification

Member: tRNA-cytidine(32) 2-sulfurtransferase, gene ttcA (Bphyt_3730), UniProt B2T6U6, EC 2.8.1.-
  cytidine(32) in tRNA + S-sulfanyl-L-cysteinyl-[cysteine desulfurase] + AH2 + ATP => 2-thiocytidine(32) in tRNA + L-cysteinyl-[cysteine desulfurase] + A + AMP + diphosphate + H(+) [RHEA:57048]
  Cofactors: Mg(2+), [4Fe-4S] cluster
  Location: Cytoplasm
  Function: Catalyzes the ATP-dependent 2-thiolation of cytidine in position 32 of tRNA, to form 2-thiocytidine (s(2)C32). The sulfur atoms are provided by the cysteine/cysteine desulfurase (IscS) system.
  Evidence for the pathway: by sequence model
